N-bromoacetamide
Mesocricetus auratus, Comparative Toxicogenomics Database, MeSH C016272

Interactions in context:
- N-bromoacetamide results in decreased activity of and results in increased alkylation of NAT2 protein (PMID 15209520)
